Organism: Pseudomonas aeruginosa PAO1
Location: Cytoplasmic
General function: methionine biosynthetic process, oxidation-reduction process, cellular amino acid biosynthetic process, isoleucine biosynthetic process, lysine biosynthetic process via diaminopimelate, threonine biosynthetic process
Specific function: aspartate-semialdehyde dehydrogenase activity, oxidoreductase activity, acting on the aldehyde or oxo group of donors, NAD or NADP as acceptor, NAD binding, NADP binding, protein dimerization activity, N-acetyl-gamma-glutamyl-phosphate reductase activity

Gene Ontology:
Component: cytoplasm
Function: aspartate-semialdehyde dehydrogenase activity; oxidoreductase activity, acting on the aldehyde or oxo group of donors, NAD or NADP as acceptor; NAD binding; NADP binding; protein dimerization activity; N-acetyl-gamma-glutamyl-phosphate reductase activity
Process: methionine biosynthetic process; oxidation-reduction process; cellular amino acid biosynthetic process; isoleucine biosynthetic process; lysine biosynthetic process via diaminopimelate; threonine biosynthetic process

Protein: probable aspartate-semialdehyde dehydrogenase (PA3116)